# 3-Oxopropane-1-sulfonate + NADH + H+ <=> 3-Hydroxypropane-1-sulfonate + NAD+
KEGG reaction R13571

[Equation]
3-Oxopropane-1-sulfonate + NADH + H+ <=> 3-Hydroxypropane-1-sulfonate + NAD+

[Compounds]
NAD+ (C00003, C21H28N7O14P2)
NADH (C00004, C21H29N7O14P2)
H+ (C00080, H)
3-Oxopropane-1-sulfonate (C22384, C3H6O4S)
3-Hydroxypropane-1-sulfonate (C23079)

[Substrate-product pairs]
3-Oxopropane-1-sulfonate / 3-Hydroxypropane-1-sulfonate (RC00087)

[Pathways]
Sulfoquinovose metabolism (map00566)

[Enzymes]
(EC 1.1.1.-)

[Orthologs]
3-sulfopropionaldehyde reductase (hpfD, K28638)

[Comment]
3-sulfopropionaldehyde reductase

[References]
Liu J et al. Two radical-dependent mechanisms for anaerobic degradation of the globally abundant organosulfur compound dihydroxypropanesulfonate. Proc Natl Acad Sci U S A 117:15599-15608 (2020) PMID:32571930
